Osgepl1 (MGI:MGI:1919335)
Organism: Mus musculus
Type: Gene Ontology causal activity model

Other statements:
- Osgepl1 (located in mitochondrion) [high throughput direct assay: PMID 18614015]